Pathway figure: Schematic overview over the creatine pathway
Paper: Creatine metabolism differs between mammals and rainbow trout (Oncorhynchus mykiss). Andreas Borchel, et al. Springerplus. 2014;3:510. PMC4167887, F1
Candidate Homo sapiens genes, from OCR of the figure and alias matching: GATM, GAMT, CKB, CKM

Caption: Schematic overview over the creatine pathway. The synthesis of creatine is a two-step mechanism (Wyss & Kaddurah-Daouk ). In the first step GATM produces guanidinoacetate and ornithine based on glycine and arginine. Guanidinoacetate is subsequently converted to creatine by GAMT. Finally, creatine phosphate is generated by creatine kinases like CKMT, CKB or CKM, which use the phosphate groups of ATP molecules to phosphorylate creatine molecules. They also catalyse the reverse reaction, the phosphorylation of ADP by creatine phosphate. The creatine transporter CT1 is in charge of the transport of creatine through the membranes of the target cells. As around 2% of the total creatine content is non-enzymatically converted to creatinine per day, which is excreted, creatine has to be synthesized continuously or to be taken up by diet.
